transcriptional regulator CysB (cysB, PA1754)

Organism: Pseudomonas aeruginosa PAO1
Location: Cytoplasmic
General function: cysteine biosynthetic process, positive regulation of transcription, DNA-templated, regulation of transcription, DNA-templated
Specific function: transcription regulatory region DNA binding, sequence-specific DNA binding transcription factor activity